Pathway figure: MicroRNAs and their signaling pathway in mycosis fungoides
Paper: MicroRNAs and their signaling pathway in mycosis fungoides. Zhiyuan Sun, et al. Medicine (Baltimore). 2022 Jun 24;101(25):e29248. PMC9276080, F2
Candidate Homo sapiens genes, from OCR of the figure and alias matching: FCRL3, STAT3, BRD4, BMI1

Caption: MicroRNA and signaling pathway participated by p53, STAT3, and TOX.
